Cochlearine
KEGG compound C10853

[Properties]
- Formula: C15H19NO3
- Exact mass: 261.1365
- Mol weight: 261.32

[Classification]
- Phytochemical compounds > Alkaloids > Alkaloids derived from ornithine > Tropane alkaloids

[Cross-references]
- CAS: 52418-07-2
- PubChem: 13036
- KNApSAcK: C00002286
- NIKKAJI: J2.379.439J
